Pathway figure: Signaling pathway in which Ursodeoxycholic acid inhibits intimal hyperplasia in rat model
Paper: Ursodeoxycholic acid inhibits intimal hyperplasia, vascular smooth muscle cell excessive proliferation, migration via blocking miR-21/PTEN/AKT/mTOR signaling pathway. Rong Huang, et al. Cell Cycle. 2020;19(8):918-932. PMC7217369, F8

Caption: Schematic diagram of the signaling pathway in which Ursodeoxycholic acid inhibits intimal hyperplasia in rat model. UDCA-treatment attenuated intimal hyperplasia and induced ectopic expression of miRNAs in injured carotid arteries. More importantly, UDCA inhibited intimal hyperplasia, VSMCs excessive migration and proliferation via blocking miR-21/PTEN/AKT/mTOR signaling pathway.
